FOXM1 in ovarian cancer development
Research progress on FOXM1 in ovarian cancer diagnosis and therapeutics. Xiao-Qing Tan, et al. Front Oncol. 2025;15(NA). PMC12222324, F2

Role of FOXM1 in ovarian cancer development. FOXM1 accelerates the cell cycle and thus promotes cell proliferation by up-regulating the expression of downstream target genes PLK1, KIF20A, CCNB1, CDC25B, SKP2, and CCNF and by accelerating the degradation of p27KiP1. OCSC in contact with TME activated the FAK-YAP pathway to increase the expression of FOXM1, which increased cancer stemness through the Wnt/β-catenin pathway. FOXM1 also accelerated cellular metabolic processes through the up-regulation of GLUT1 and HK2.FOXM1 up-regulated VEGF and PDGF to regulate angiogenesis, as well as through the downstream target genes KRT5, KRT7, MMP, CCNF, KIF20A and DLX1 promoted cancer cell metastasis

Candidate Homo sapiens genes, from OCR of the figure and alias matching: SMAD4, DLX1, KRT5, KRT7, KIF20A, CCNF, PLK1, CDC25B, CCNB1, SKP2, FOXM1, HK2, CTNNB1
